linezolid resistance

Organisms with evidence: Clostridium botulinum A str. ATCC 19397 [Smith07], Staphylococcus aureus [Kehrenberg06], Staphylococcus sciuri Inferred from experiment [Schwarz00a], Staphylococcus warneri [Kehrenberg07]
Source: MetaCyc

Identifier: PWY-6828
Synonyms: peptidyl tranferase center modification
Pathway class: Antibiotic Resistance
Expected taxonomic range: Bacteria
References: PMID 19144912, 20007606, 16091044, 16569824, 17145796, 16801432, 10952608, 18060065, 18299405, 17555436, 21368151

Summary:
The Cfr methyltransferase confers combined resistance to five classes of antibiotics that bind to the peptidyl transferase center of bacterial ribosomes by catalyzing methylation of the C-8 position of 23S rRNA nucleotide A2503. These five different classes of antibiotics include phenicols, lincosamides, oxazolidinones, pleuromutilins, and streptogramin A antibiotics [PMID 16801432]. These include the entirely synthetic oxazolidinone antibiotic linezolid, an important therapeutic option and often the last line of defense in the treatment of infections caused by MRSA [PMID 17555436]. It is also known that Cfr expression confers resistance to the 16-membered macrolides josamycin and spiramycin [PMID 18299405]. Thus, the Cfr-mediated resistance functions in both Gram-positive and Gram-negative bacteria and includes important antimicrobial agents that are currently used in human and/or veterinary medicine.

The cfr gene was originally detected on the pSCFS1 plasmid from Staphylococcus sciuri [PMID 10952608] The gene encodes a methyltransferase that catalyzes the methylation of the C-8 carbon of adenosine at position 2503 of 23S rRNA [PMID 16091044, 19144912]. Some bacteria already have one methyltransferase (RlmN) that methylates adenosine 2503 at the 2 position (see EC 2.1.1.192, 23S rRNA (adenine2503-C2)-methyltransferase). Cfr can methylate either unmodified residues, or ones that have already been methylated at position 2 by RlmN.

The mechanism of action has been studied in detail. The newly introduced methyl group is assembled from an S-adenosyl-L-methionine (SAM)-derived methylene fragment and a hydrogen atom that had migrated from the substrate amidine carbon. Rather than activating the adenosine nucleotide of the substrate by hydrogen atom abstraction from an amidine carbon, the 5'-deoxyadenosyl radical abstracts hydrogen from the second equivalent of SAM to form the SAM-derived radical cation. This species, or its corresponding sulfur ylide, subsequently adds into the substrate, initiating hydride shift and S-adenosylhomocysteine elimination to complete the formation of the methyl group [PMID 21368151].

Steps:
1. 2 S-adenosyl-L-methionine + adenine2503 in 23S rRNA + 2 reduced [2Fe-2S] ferredoxin => S-adenosyl-L-homocysteine + L-methionine + 5'-deoxyadenosine + 8-methyladenine2503 in 23S rRNA + 2 oxidized [2Fe-2S] ferredoxin (EC 2.1.1.224; RXN-12465)
   enzyme: 23S rRNA (adenine2503-C8)-methyltransferase [Staphylococcus sciuri], encoded by cfr (Q9FBG4); cofactors: a [4Fe-4S] iron-sulfur cluster

Genes (1): cfr
